Olfr978 (MGI:MGI:3030812)
Organism: Mus musculus
Type: Gene Ontology causal activity model

Annotated activities:
- Or10g7 acts causally upstream of or within sensory perception of smell [PMID 14611657]
- Or10g7 acts causally upstream of or within G protein-coupled receptor signaling pathway [PMID 14611657]
- Or10g7 has olfactory receptor activity [PMID 14611657]
Other statements:
- Or10g7 (located in membrane) [PMID 14611657]